superoxide radicals degradation in Escherichia coli C
Subsystem of iEC1344_C, a genome-scale metabolic model of Escherichia coli C. It holds 1 reaction and 1 gene.
The model file names no subsystems; reactions are grouped by the subsystem or pathway that their identifiers have in BiGG, VMH, KEGG or MetaCyc, so a group may be only a fragment of its pathway.

1. Superoxide dismutase, EC 1.15.1.1
   2 H+ + 2 Superoxide anion => Hydrogen peroxide + O2  (periplasm)
   Genes: SodC [locus_1930] Closed in the default model.